Signed pathway graph from Reactome. Organism: Homo sapiens.

FAD activates or gives rise to (+) FADH2; Glycerone phosphate
sn-Gro-1-P activates or gives rise to (+) FADH2; Glycerone phosphate
GPD2 activates or gives rise to (+) Glycerone phosphate

Genes (1): GPD2

Pathway: Metabolism of lipids and lipoproteins